L-proline biosynthesis in Methylobacterium sp. (strain 4-46)

Class: Amino-acid biosynthesis

Sub-pathway: L-glutamate 5-semialdehyde from L-glutamate
Step 2 of 2: Gamma-glutamyl phosphate reductase, gene proA (M446_4218), UniProt B0UMS9, EC 1.2.1.41
  L-glutamate 5-semialdehyde + phosphate + NADP(+) = L-glutamyl 5-phosphate + NADPH + H(+) [RHEA:19541]
  Location: Cytoplasm
  Evidence for the pathway: by sequence model
